EC 1.14.11.81: (-)-cyclopenine synthase

Reaction catalysed:
- (-)-cyclopeptine + 2-oxoglutarate + O2 = (Z)-dehydrocyclopeptine + succinate + CO2 + H2O
- (Z)-dehydrocyclopeptine + 2-oxoglutarate + O2 = (-)-cyclopenine + succinate + CO2
Comments:
- This fungal enzyme is involved in the biosynthesis of quinolone compounds.
- it catalyzes two oxidation reactions: the first reaction results in a desaturation; the second reaction is a monooxygenation of the double bond, forming an epoxide.
- The enzyme is also active with 4'-methoxycyclopeptine.
Class: Oxidoreductases (EC 1.-.-.-) > Acting on paired donors, with incorporation or reduction of molecular oxygen. The oxygen incorporated need not be derived from O2 (EC 1.14.-.-) > With 2-oxoglutarate as one donor, and incorporation of one atom each of oxygen into both donors (EC 1.14.11.-)
Rhea reactions: (-)-4'-methoxycyclopeptine + 2-oxoglutarate + O2 = (Z)-4'-methoxydehydrocyclopeptine + succinate + CO2 + H2O (RHEA:74471); (Z)-4'-methoxydehydrocyclopeptine + 2-oxoglutarate + O2 = (-)-4'-methoxycyclopenine + succinate + CO2 (RHEA:74475); (-)-cyclopeptine + 2-oxoglutarate + O2 = (Z)-dehydrocyclopeptine + succinate + CO2 + H2O (RHEA:74479); (Z)-dehydrocyclopeptine + 2-oxoglutarate + O2 = (-)-cyclopenine + succinate + CO2 (RHEA:74483)
Cofactors recorded on its proteins: Fe cation (1)
Pathways recorded on its proteins:
- Secondary metabolite biosynthesis (1)
- Alkaloid biosynthesis (1)
- Mycotoxin biosynthesis (1)

Swiss-Prot proteins (1 in 1 organisms):
- Aspergillus nidulans (strain FGSC A4 / ATCC 38163 / CBS 112.46 / NRRL 194 / M139) (Emericella nidulans): asqJ (Q5AR53)
